Pregnane X receptor pathway
Homo sapiens pathway, WikiPathways WP2876
Classified as: signaling pathway

The Pregnane X receptor (PXR, a.k.a. NR1I2) is a nuclear receptor whose primary function is sensing xenobiotics. It regulates the gene expression of genes that encode proteins involved in detoxification and clearance of xenobiotics. 


Proteins on this pathway have targeted assays available via the CPTAC Assay Portal.

Interactions (the order is not curated; it follows the arrows of the diagram):
1. Ligand -> NR1I2
2. NR1I2:HSP90AA1:DNAJC7 complex -> NR1I2:Ligand complex + (HSP90AA1, DNAJC7)
3. NR1I2:Ligand complex -> XRE (RXRA:NR1I2:Ligand complex) (with RXRA [nucleus])

Also drawn, without a connecting line: Coregulators (SRC, NCOA2, NCOA3, PSMC5, NRIP1, SRPX2, PPARGC1A); (CYP3A7, CYP2A6, CYP3A4, CYP2B6, GSTA2, CYP2C9, CYP3A5, CYP2C19); (SLCO1B1, FOXO1, CYP4F12, SULT2A1); (ABCC4, ABCB1, ABCC2, ABCC3); (UGT1A6, UGT1A3, UGT1A9, UGT1A4, UGT1A1); Coregulators (SRPX2, NCOA3, NRIP1, PSMC5, PPARGC1A, NCOA1, NCOA2)

Genes and proteins (33): SRC, NCOA2, NCOA3, PSMC5, NRIP1, SRPX2, NR1I2, RXRA, HSP90AA1, PPARGC1A, DNAJC7, CYP3A7, UGT1A6, UGT1A3, UGT1A9, CYP2A6, UGT1A4, SLCO1B1, FOXO1, CYP4F12, CYP3A4, UGT1A1, ABCC4, CYP2B6, GSTA2, NCOA1, ABCB1, CYP2C9, CYP3A5, CYP2C19, SULT2A1, ABCC2, ABCC3

Metabolites: Ligand

Diagram labels: PXR target genes; Drug and steroid metabolism; Phase 2 metabolism; TATA box; Multi-drug resistance; Other
Literature for components:
- RXRA: PMID 11803135
- CYP3A7: PMID 18288955
- UGT1A6: PMID 21420387
- UGT1A3: PMID 21420387
- UGT1A9: PMID 21420387
- CYP2A6: PMID 18288955
- UGT1A4: PMID 21420387
- SLCO1B1: PMID 19129222
- FOXO1: PMID 15340055
- CYP4F12: PMID 19129222
- CYP3A4: PMID 18288955
- UGT1A1: PMID 19129222
- ABCC4: PMID 19129222
- CYP2B6: PMID 18288955
- GSTA2: PMID 19129222
- ABCB1: PMID 19129222
- CYP2C9: PMID 18288955
- CYP3A5: PMID 18288955
- CYP2C19: PMID 18288955
- SULT2A1: PMID 17595319
- ABCC2: PMID 15581595
- ABCC3: PMID 15581595
References:
- Echchgadda I et al. (2004) Dehydroepiandrosterone sulfotransferase is a target for transcriptional induction by the vitamin D receptor. Mol Pharmacol. PMID 14978251
- Cai Y et al. (2002) The role of hepatocyte RXR alpha in xenobiotic-sensing nuclear receptor-mediated pathways. Eur J Pharm Sci. PMID 11803135
- Köhle C et al. (2007) Coordinate regulation of Phase I and II xenobiotic metabolisms by the Ah receptor and Nrf2. Biochem Pharmacol. PMID 17266942
- Xu RX et al. (2004) A structural basis for constitutive activity in the human CAR/RXRalpha heterodimer. Mol Cell. PMID 15610735
- Timsit YE et al. (2007) CAR and PXR: the xenobiotic-sensing receptors. Steroids. PMID 17284330
- Hashimoto K et al. . PMID 21908933
- Le Vee M et al. (2010) Involvement of aryl hydrocarbon receptor in basal and 2,3,7,8-tetrachlorodibenzo-p-dioxin-induced expression of target genes in primary human hepatocytes. Toxicol In Vitro. PMID 20619336
- Handschin C et al. . PMID 15581595
- Pascussi JM et al. (2003) The expression of CYP2B6, CYP2C9 and CYP3A4 genes: a tangle of networks of nuclear and steroid receptors. Biochim Biophys Acta. PMID 12573484
- Marchand A et al. (2005) 2,3,7,8-Tetrachlorodibenzo-p-dioxin induces insulin-like growth factor binding protein-1 gene expression and counteracts the negative effect of insulin. Mol Pharmacol. PMID 15496506
- . PMID 12573484
- Gao H et al. (2008) Genome-wide identification of estrogen receptor alpha-binding sites in mouse liver. Mol Endocrinol. PMID 17901129
- Mimura J et al. (2003) Functional role of AhR in the expression of toxic effects by TCDD. Biochim Biophys Acta. PMID 12573486
- Tachibana K et al. . PMID 16197558
- Weiss C et al. (2008) TCDD deregulates contact inhibition in rat liver oval cells via Ah receptor, JunD and cyclin A. Oncogene. PMID 17952121
- Nilsson S et al. . PMID 21124311
- Krogsdam AM et al. (2002) Nuclear receptor corepressor-dependent repression of peroxisome-proliferator-activated receptor delta-mediated transactivation. Biochem J. PMID 11903058
- Mandard S et al. (2004) Peroxisome proliferator-activated receptor alpha target genes. Cell Mol Life Sci. PMID 14999402
- Smoak KA et al. (2004) Mechanisms of glucocorticoid receptor signaling during inflammation. Mech Ageing Dev. PMID 15541765
- Gadaleta RM et al. (2010) Bile acids and their nuclear receptor FXR: Relevance for hepatobiliary and gastrointestinal disease. Biochim Biophys Acta. PMID 20399894
- Rodríguez-Sosa M et al. . PMID 16289099
- . PMID 15340055
- Maglich JM et al. (2004) The nuclear receptor CAR is a regulator of thyroid hormone metabolism during caloric restriction. J Biol Chem. PMID 15004031
- Drocourt L et al. (2002) Expression of CYP3A4, CYP2B6, and CYP2C9 is regulated by the vitamin D receptor pathway in primary human hepatocytes. J Biol Chem. PMID 11991950
- Echchgadda I et al. (2007) The xenobiotic-sensing nuclear receptors pregnane X receptor, constitutive androstane receptor, and orphan nuclear receptor hepatocyte nuclear factor 4alpha in the regulation of human steroid-/bile acid-sulfotransferase. Mol Endocrinol. PMID 17595319
- Hariparsad N et al. (2009) Identification of pregnane-X receptor target genes and coactivator and corepressor binding to promoter elements in human hepatocytes. Nucleic Acids Res. PMID 19129222
- Pavek P et al. (2008) Xenobiotic-induced transcriptional regulation of xenobiotic metabolizing enzymes of the cytochrome P450 superfamily in human extrahepatic tissues. Curr Drug Metab. PMID 18288955
- Vezina CM et al. (2004) Subchronic exposure to TCDD, PeCDF, PCB126, and PCB153: effect on hepatic gene expression. Environ Health Perspect. PMID 15598615
- Sugatani J et al. . PMID 11343253
- Rochette-Egly C et al. (2009) Dynamic and combinatorial control of gene expression by nuclear retinoic acid receptors (RARs). Nucl Recept Signal. PMID 19471584
- Maglich JM et al. (2003) Identification of a novel human constitutive androstane receptor (CAR) agonist and its use in the identification of CAR target genes. J Biol Chem. PMID 12611900
- Willson TM et al. (2002) PXR, CAR and drug metabolism. Nat Rev Drug Discov. PMID 12120277
- Bock KW . PMID 21420387
- Jeon MS et al. (2000) The murine IL-2 promoter contains distal regulatory elements responsive to the Ah receptor, a member of the evolutionarily conserved bHLH-PAS transcription factor family. J Immunol. PMID 11120824
- Fijten RR et al. (2013) Pathways for ligand activated nuclear receptors to unravel the genomic responses induced by hepatotoxicants. Curr Drug Metab. PMID 24261707
- Hockley SL et al. (2007) AHR- and DNA-damage-mediated gene expression responses induced by benzo(a)pyrene in human cell lines. Chem Res Toxicol. PMID 17944540
- Haarmann-Stemmann T et al. (2009) Growth factors, cytokines and their receptors as downstream targets of arylhydrocarbon receptor (AhR) signaling pathways. Biochem Pharmacol. PMID 18848820
- Weiss C et al. (2005) TCDD induces c-jun expression via a novel Ah (dioxin) receptor-mediated p38-MAPK-dependent pathway. Oncogene. PMID 15897893
- Wang JC et al. . PMID 15501915
- Han S et al. (2009) Mechanism of vitamin D receptor inhibition of cholesterol 7alpha-hydroxylase gene transcription in human hepatocytes. Drug Metab Dispos. PMID 19106115
- Rowlands JC et al. (1997) Aryl hydrocarbon receptor-mediated signal transduction. Crit Rev Toxicol. PMID 9099515
- Li AC et al. . PMID 15489539
- Lindsey S et al. (2011) The aryl hydrocarbon receptor (AHR) transcription factor regulates megakaryocytic polyploidization. Br J Haematol. PMID 21226706